Possible Homo sapiens genes, matched automatically to the figure's text: CDK4, CDK6, CDKN2A, CDKN2B

Caption: p16-Cdk4-Rb signaling pathway diagram. The components that were evaluated in this study and associated with response to PD0332991 therapy are highlighted in grey color-filled boxes.
Paper: p16-Cdk4-Rb axis controls sensitivity to a cyclin-dependent kinase inhibitor PD0332991 in glioblastoma xenograft cells. Ling Cen, et al. Neuro Oncol. 2012 Jul;14(7):870-881. PMC3379801, F8
Pathway figure: p16-Cdk4-Rb signaling pathway diagram
